Compound: Vinyl chloride-vinyl acetate copolymer
KEGG compound C19546
Also called: Pevikon

[Properties]
- Formula: (C4H6O2)n. (C2H3Cl)n

[Cross-references]
- CAS: 9003-22-9
- PubChem: 124490218
- ChEBI: 82549
